# CCDC172
Organism: Homo sapiens
Identifier: P0C7W6
Protein name: Coiled-coil domain-containing protein 172

Regulation collected from pathway and interaction resources:
Binding partners, no direction known: TCHP [HuRI, IntAct; PMID 25416956, 31515488, 32296183]

Intercellular roles and location: intracellular